Organism: Schizosaccharomyces pombe
Source: Gene Ontology annotations (PomBase) (part 1 of 2)

Targets (306):
- sde2 (SPAC31G5.18c), splicing regulator Sde2: target of endopeptidase activity, direct assay, PMID 28947618
- gls2 (SPAC1002.03c), glucan 1,3-alpha-glucosidase Gls2: target of metal-dependent deubiquitinase activity, high-throughput mutant phenotype, PMID 26412298
- cts1 (SPAC10F6.03c), CTP synthase Cts1: target of metal-dependent deubiquitinase activity, high-throughput mutant phenotype, PMID 26412298
- caa1 (SPAC10F6.13c), aspartate aminotransferase: target of metal-dependent deubiquitinase activity, high-throughput mutant phenotype, PMID 26412298
- vma4 (SPAC11E3.07), V-type ATPase V1 subunit E: target of metal-dependent deubiquitinase activity, high-throughput mutant phenotype, PMID 26412298
- pub1 (SPAC11G7.02), HECT-type ubiquitin-protein ligase E3 Pub1: target of metal-dependent deubiquitinase activity, high-throughput mutant phenotype, PMID 26412298
- rpl3002 (SPAC1250.05), 60S ribosomal protein eL30: target of metal-dependent deubiquitinase activity, high-throughput mutant phenotype, PMID 26412298
- miy1 (SPAC12G12.11c), cysteine-type deubiquitinase Miy1: target of metal-dependent deubiquitinase activity, high-throughput mutant phenotype, PMID 26412298
- rps101 (SPAC13G6.02c), 40S ribosomal protein eS1: target of metal-dependent deubiquitinase activity, high-throughput mutant phenotype, PMID 26412298
- atp1 (SPAC14C4.14), F1F0 ATP synthase subunit alpha: target of metal-dependent deubiquitinase activity, high-throughput mutant phenotype, PMID 26412298
- bud6 (SPAC15A10.16), actin-interacting protein 3: target of metal-dependent deubiquitinase activity, high-throughput mutant phenotype, PMID 26412298
- vph1 (SPAC16E8.07c), V-type ATPase V0 subunit a: target of metal-dependent deubiquitinase activity, high-throughput mutant phenotype, PMID 26412298
- SPOM_SPAC16E8.13 (SPAC16E8.13), ubiquitin-protein ligase E3: target of metal-dependent deubiquitinase activity, high-throughput mutant phenotype, PMID 26412298
- met14 (SPAC1782.11), adenylyl-sulfate kinase: target of metal-dependent deubiquitinase activity, high-throughput mutant phenotype, PMID 26412298
- ucp7 (SPAC17A5.12), UBA/TPR/DNAJ domain protein Ucp7: target of metal-dependent deubiquitinase activity, high-throughput mutant phenotype, PMID 26412298
- bro1 (SPAC17G6.05c), vacuolar protein-sorting protein: target of metal-dependent deubiquitinase activity, high-throughput mutant phenotype, PMID 26412298
- sec62 (SPAC17G6.09), translocation subcomplex subunit Sec62: target of metal-dependent deubiquitinase activity, high-throughput mutant phenotype, PMID 26412298
- uap56 (SPAC17G6.14c), TREX complex subunit, ATP-dependent RNA helicase Uap56: target of metal-dependent deubiquitinase activity, high-throughput mutant phenotype, PMID 26412298
- imt3 (SPAC17G8.11c), mannosyltransferase Imt3: target of metal-dependent deubiquitinase activity, high-throughput mutant phenotype, PMID 26412298
- pro2 (SPAC17H9.13c), glutamate 5-kinase: target of metal-dependent deubiquitinase activity, high-throughput mutant phenotype, PMID 26412298
- hem2 (SPAC1805.06c), porphobilinogen synthase Hem2: target of metal-dependent deubiquitinase activity, high-throughput mutant phenotype, PMID 26412298
- mra1 (SPAC18G6.07c), 18S rRNA pseudouridine methyltransferase Mra1: target of metal-dependent deubiquitinase activity, high-throughput mutant phenotype, PMID 26412298
- rps7 (SPAC18G6.14c), 40S ribosomal protein eS7: target of metal-dependent deubiquitinase activity, high-throughput mutant phenotype, PMID 26412298
- otu2 (SPAC1952.03), OUT family ubiquitin-specific cysteine protease Otu2: target of metal-dependent deubiquitinase activity, high-throughput mutant phenotype, PMID 26412298
- erg5 (SPAC19A8.04), C-22 sterol desaturase Erg5: target of metal-dependent deubiquitinase activity, high-throughput mutant phenotype, PMID 26412298
- sst4 (SPAC19A8.05c), ESCRT 0 complex subunit sst4: target of metal-dependent deubiquitinase activity, high-throughput mutant phenotype, PMID 26412298
- bgs3 (SPAC19B12.03), cell wall 1,3-beta-glucan synthase catalytic subunit Bgs3: target of metal-dependent deubiquitinase activity, high-throughput mutant phenotype, PMID 26412298
- mce1 (SPAC19G12.05), citrate transporter: target of metal-dependent deubiquitinase activity, high-throughput mutant phenotype, PMID 26412298
- cpy1 (SPAC19G12.10c), vacuolar carboxypeptidase Y: target of metal-dependent deubiquitinase activity, high-throughput mutant phenotype, PMID 26412298
- tpp1 (SPAC19G12.15c), trehalose-6-phosphate phosphatase Tpp1: target of metal-dependent deubiquitinase activity, high-throughput mutant phenotype, PMID 26412298
- vht1 (SPAC1B3.16c), plasma membrane vitamin H transmembrane transporter Vht1: target of metal-dependent deubiquitinase activity, high-throughput mutant phenotype, PMID 26412298
- pkd2 (SPAC1F7.03), plasma membrane TRP-like calcium ion channel Pkd2: target of metal-dependent deubiquitinase activity, high-throughput mutant phenotype, PMID 26412298
- fio1 (SPAC1F7.08), Fe transporter/Cu oxidase Fio1: target of metal-dependent deubiquitinase activity, high-throughput mutant phenotype, PMID 26412298
- dal2 (SPAC1F7.09c), allantoicase: target of metal-dependent deubiquitinase activity, high-throughput mutant phenotype, PMID 26412298
- hri1 (SPAC20G4.03c), eIF2 alpha kinase Hri1: target of metal-dependent deubiquitinase activity, high-throughput mutant phenotype, PMID 26412298
- cdc17 (SPAC20G8.01), ATP-dependent DNA replication ligase Cdc17: target of metal-dependent deubiquitinase activity, high-throughput mutant phenotype, PMID 26412298
- yip5 (SPAC227.06), Rab GTPase-binding protein: target of metal-dependent deubiquitinase activity, high-throughput mutant phenotype, PMID 26412298
- reg1 (SPAC227.15), protein phosphatase regulatory subunit Reg1: target of metal-dependent deubiquitinase activity, high-throughput mutant phenotype, PMID 26412298
- lys3 (SPAC227.18), saccharopine dehydrogenase Lys3: target of metal-dependent deubiquitinase activity, high-throughput mutant phenotype, PMID 26412298
- SPOM_SPAC22F8.05 (SPAC22F8.05), alpha,alpha-trehalose-phosphate synthase: target of metal-dependent deubiquitinase activity, high-throughput mutant phenotype, PMID 26412298
- sec24 (SPAC22F8.08), coincidence detector Sec24/Sfb2 subunit: target of metal-dependent deubiquitinase activity, high-throughput mutant phenotype, PMID 26412298
- ura1 (SPAC22G7.06c), bifunctional carbamoyl-phosphate synthase/aspartate carbamoyltransferase Ura1: target of metal-dependent deubiquitinase activity, high-throughput mutant phenotype, PMID 26412298
- gdi1 (SPAC22H10.12c), GDP dissociation inhibitor Gdi1: target of metal-dependent deubiquitinase activity, high-throughput mutant phenotype, PMID 26412298
- rps102 (SPAC22H12.04c), 40S ribosomal protein eS1: target of metal-dependent deubiquitinase activity, high-throughput mutant phenotype, PMID 26412298
- frs1 (SPAC23A1.12c), phenylalanine--tRNA (Phe) ligase beta subunit Frs1: target of metal-dependent deubiquitinase activity, high-throughput mutant phenotype, PMID 26412298
- pho842 (SPAC23D3.12), inorganic phosphate transporter: target of metal-dependent deubiquitinase activity, high-throughput mutant phenotype, PMID 26412298
- rpb2 (SPAC23G3.01), DNA-directed RNA polymerase II subunit Rpb2: target of metal-dependent deubiquitinase activity, high-throughput mutant phenotype, PMID 26412298
- rpn6 (SPAC23G3.11), proteasome regulatory subunit Rpn6: target of metal-dependent deubiquitinase activity, high-throughput mutant phenotype, PMID 26412298
- htr12 (SPAC23G3.12c), serine protease: target of metal-dependent deubiquitinase activity, high-throughput mutant phenotype, PMID 26412298
- sty1 (SPAC24B11.06c), mitogen-activated protein kinase Sty1: target of metal-dependent deubiquitinase activity, high-throughput mutant phenotype, PMID 26412298
- dnf2 (SPAC24B11.12c), phospholipid-transporting ATPase: target of metal-dependent deubiquitinase activity, high-throughput mutant phenotype, PMID 26412298
- hem3 (SPAC24B11.13), hydroxymethylbilane synthase: target of metal-dependent deubiquitinase activity, high-throughput mutant phenotype, PMID 26412298
- aco1 (SPAC24C9.06c), aconitate hydratase: target of metal-dependent deubiquitinase activity, high-throughput mutant phenotype, PMID 26412298
- cps1 (SPAC24C9.08), carboxypeptidase: target of metal-dependent deubiquitinase activity, high-throughput mutant phenotype, PMID 26412298
- hxk1 (SPAC24H6.04), hexokinase 1: target of metal-dependent deubiquitinase activity, high-throughput mutant phenotype, PMID 26412298
- fft3 (SPAC25A8.01c), protein Fft3: target of metal-dependent deubiquitinase activity, high-throughput mutant phenotype, PMID 26412298
- zip1 (SPAC25G10.03), DNA-binding transcription factor Zip1: target of metal-dependent deubiquitinase activity, high-throughput mutant phenotype, PMID 26412298
- his1 (SPAC25G10.05c), ATP phosphoribosyltransferase: target of metal-dependent deubiquitinase activity, high-throughput mutant phenotype, PMID 26412298
- chc1 (SPAC26A3.05), clathrin heavy chain Chc1: target of metal-dependent deubiquitinase activity, high-throughput mutant phenotype, PMID 26412298
- dsk2 (SPAC26A3.16), ubiquitin domain-containing protein Dsk2: target of metal-dependent deubiquitinase activity, high-throughput mutant phenotype, PMID 26412298
- pda1 (SPAC26F1.03), pyruvate dehydrogenase e1 component alpha subunit Pda1: target of metal-dependent deubiquitinase activity, high-throughput mutant phenotype, PMID 26412298
- SPOM_SPAC26H5.09C (SPAC26H5.09c), gfo/idh/mocA family oxidoreductase: target of metal-dependent deubiquitinase activity, high-throughput mutant phenotype, PMID 26412298
- cdc8 (SPAC27F1.02c), tropomyosin: target of metal-dependent deubiquitinase activity, high-throughput mutant phenotype, PMID 26412298
- cbf5 (SPAC29A4.04c), pseudouridylate synthase Cbf5: target of metal-dependent deubiquitinase activity, high-throughput mutant phenotype, PMID 26412298
- ubx2 (SPAC2C4.15c), UBX domain protein Ubx2: target of metal-dependent deubiquitinase activity, high-throughput mutant phenotype, PMID 26412298
- cao1 (SPAC2E1P3.04), Cu(2+) amine oxidase Cao1: target of metal-dependent deubiquitinase activity, high-throughput mutant phenotype, PMID 26412298
- ptc3 (SPAC2G11.07c), protein phosphatase PP2C catalytic subunit Ptc3: target of metal-dependent deubiquitinase activity, high-throughput mutant phenotype, PMID 26412298
- abc4 (SPAC30.04c), vacuolar phytochelatin and glutathione S-conjugate ABC family transmembrane transporter Abc4: target of metal-dependent deubiquitinase activity, high-throughput mutant phenotype, PMID 26412298
- rod1 (SPAC31A2.12), arrestin/PY protein 1: target of metal-dependent deubiquitinase activity, high-throughput mutant phenotype, PMID 26412298
- tps1 (SPAC328.03), alpha,alpha-trehalose-phosphate synthase (UDP-forming): target of metal-dependent deubiquitinase activity, high-throughput mutant phenotype, PMID 26412298
- dpe1 (SPAC3A11.10c), dipeptidyl peptidase: target of metal-dependent deubiquitinase activity, high-throughput mutant phenotype, PMID 26412298
- cnx1 (SPAC3C7.11c), calnexin Cnx1: target of metal-dependent deubiquitinase activity, high-throughput mutant phenotype, PMID 26412298
- tip1 (SPAC3C7.12), CLIP170 family protein Tip1: target of metal-dependent deubiquitinase activity, high-throughput mutant phenotype, PMID 26412298
- obr1 (SPAC3C7.14c), NAD(P)H dehydrogenase (quinone): target of metal-dependent deubiquitinase activity, high-throughput mutant phenotype, PMID 26412298
- gsa1 (SPAC3F10.04), glutathione synthetase large and small subunit Gsa1: target of metal-dependent deubiquitinase activity, high-throughput mutant phenotype, PMID 26412298
- abc2 (SPAC3F10.11c), ATP-binding cassette glutathione S-conjugate transporter Abc2: target of metal-dependent deubiquitinase activity, high-throughput mutant phenotype, PMID 26412298
- spa2 (SPAC3G9.05), GTPase-activating protein: target of metal-dependent deubiquitinase activity, high-throughput mutant phenotype, PMID 26412298
- tif211 (SPAC3G9.09c), translation initiation factor eIF2 subunit alpha: target of metal-dependent deubiquitinase activity, high-throughput mutant phenotype, PMID 26412298
- pdc201 (SPAC3G9.11c), pyruvate decarboxylase: target of metal-dependent deubiquitinase activity, high-throughput mutant phenotype, PMID 26412298
- ste24 (SPAC3H1.05), zinc metalloprotease Ste24: target of metal-dependent deubiquitinase activity, high-throughput mutant phenotype, PMID 26412298
- csr102 (SPAC3H8.02), sec14 cytosolic factor family phosphatidylinositol transporter: target of metal-dependent deubiquitinase activity, high-throughput mutant phenotype, PMID 26412298
- aur1 (SPAC3H8.06), inositol phosphorylceramide synthase Aur1: target of metal-dependent deubiquitinase activity, high-throughput mutant phenotype, PMID 26412298
- SPOM_SPAC4A8.14 (SPAC4A8.14), ribose-phosphate pyrophosphokinase: target of metal-dependent deubiquitinase activity, high-throughput mutant phenotype, PMID 26412298
- cdc3 (SPAC4A8.15c), profilin: target of metal-dependent deubiquitinase activity, high-throughput mutant phenotype, PMID 26412298
- SPOM_SPAC4C5.03 (SPAC4C5.03), multispanning membrane protein, CTNS/PQ domain protein: target of metal-dependent deubiquitinase activity, high-throughput mutant phenotype, PMID 26412298
- pgc1 (SPAC4D7.02c), glycerophosphoryl diester phosphodiesterase: target of metal-dependent deubiquitinase activity, high-throughput mutant phenotype, PMID 26412298
- grx1 (SPAC4F10.20), glutaredoxin Grx1: target of metal-dependent deubiquitinase activity, high-throughput mutant phenotype, PMID 26412298
- gos1 (SPAC4G8.10), SNARE protein Gos1: target of metal-dependent deubiquitinase activity, high-throughput mutant phenotype, PMID 26412298
- rpc2 (SPAC4G9.08c), DNA-directed RNA polymerase III core subunit Rpc2: target of metal-dependent deubiquitinase activity, high-throughput mutant phenotype, PMID 26412298
- SPOM_SPAC4H3.01 (SPAC4H3.01), DNAJ domain-containing protein type Caj1/Djp1: target of metal-dependent deubiquitinase activity, high-throughput mutant phenotype, PMID 26412298
- SPOM_SPAC56E4.03 (SPAC56E4.03), aromatic aminotransferase: target of metal-dependent deubiquitinase activity, high-throughput mutant phenotype, PMID 26412298
- cut6 (SPAC56E4.04c), acetyl-CoA/biotin carboxylase: target of metal-dependent deubiquitinase activity, high-throughput mutant phenotype, PMID 26412298
- mud1 (SPAC56F8.08), UBA domain protein Mud1: target of metal-dependent deubiquitinase activity, high-throughput mutant phenotype, PMID 26412298
- ura3 (SPAC57A10.12c), dihydroorotate dehydrogenase: target of metal-dependent deubiquitinase activity, high-throughput mutant phenotype, PMID 26412298
- rnf13 (SPAC57A7.09), RING finger protein: target of metal-dependent deubiquitinase activity, high-throughput mutant phenotype, PMID 26412298
- ssz1 (SPAC57A7.12), heat shock protein Ssz1: target of metal-dependent deubiquitinase activity, high-throughput mutant phenotype, PMID 26412298
- snd302 (SPAC589.06c), pho88 family protein: target of metal-dependent deubiquitinase activity, high-throughput mutant phenotype, PMID 26412298
- rpn9 (SPAC607.05), 19S proteasome regulatory subunit Rpn9: target of metal-dependent deubiquitinase activity, high-throughput mutant phenotype, PMID 26412298
- gmh5 (SPAC637.06), alpha-1,2-galactosyltransferase: target of metal-dependent deubiquitinase activity, high-throughput mutant phenotype, PMID 26412298
- SPOM_SPAC644.13C (SPAC644.13c), Rab GTPase-binding protein: target of metal-dependent deubiquitinase activity, high-throughput mutant phenotype, PMID 26412298
- rpl13 (SPAC664.05), 60S ribosomal protein eL13: target of metal-dependent deubiquitinase activity, high-throughput mutant phenotype, PMID 26412298
- gst3 (SPAC688.04c), glutathione S-transferase Gst3: target of metal-dependent deubiquitinase activity, high-throughput mutant phenotype, PMID 26412298
- rng10 (SPAC688.07c), protein Rng10: target of metal-dependent deubiquitinase activity, high-throughput mutant phenotype, PMID 26412298
- rps2502 (SPAC694.05c), 40S ribosomal protein eS25: target of metal-dependent deubiquitinase activity, high-throughput mutant phenotype, PMID 26412298
- cit1 (SPAC6C3.04), citrate synthase Cit1: target of metal-dependent deubiquitinase activity, high-throughput mutant phenotype, PMID 26412298
- fsv1 (SPAC6F12.03c), SNARE Stx8: target of metal-dependent deubiquitinase activity, high-throughput mutant phenotype, PMID 26412298
- ade3 (SPAC6F12.10c), phosphoribosylformylglycinamidine synthase Ade3: target of metal-dependent deubiquitinase activity, high-throughput mutant phenotype, PMID 26412298
- fps1 (SPAC6F12.13c), geranyltranstransferase Fps1: target of metal-dependent deubiquitinase activity, high-throughput mutant phenotype, PMID 26412298
- SPOM_SPAC6F6.11C (SPAC6F6.11c), pyridoxine-pyridoxal-pyridoxamine kinase: target of metal-dependent deubiquitinase activity, high-throughput mutant phenotype, PMID 26412298
- syb1 (SPAC6G9.11), synaptobrevin family receptor: target of metal-dependent deubiquitinase activity, high-throughput mutant phenotype, PMID 26412298
- cfr1 (SPAC6G9.12), CHS5-like protein Cfr1: target of metal-dependent deubiquitinase activity, high-throughput mutant phenotype, PMID 26412298
- slf1 (SPAC821.03c), protein Slf1: target of metal-dependent deubiquitinase activity, high-throughput mutant phenotype, PMID 26412298
- ppk15 (SPAC823.03), serine/threonine protein kinase Ppk15: target of metal-dependent deubiquitinase activity, high-throughput mutant phenotype, PMID 26412298
- sul2 (SPAC869.05c), sulfate transporter: target of metal-dependent deubiquitinase activity, high-throughput mutant phenotype, PMID 26412298
- cgs1 (SPAC8C9.03), cAMP-dependent protein kinase regulatory subunit Cgs1: target of metal-dependent deubiquitinase activity, high-throughput mutant phenotype, PMID 26412298
- rad24 (SPAC8E11.02c), 14-3-3 protein Rad24: target of metal-dependent deubiquitinase activity, high-throughput mutant phenotype, PMID 26412298
- pvg1 (SPAC8F11.10c), Golgi pyruvyl transferase Pvg1: target of metal-dependent deubiquitinase activity, high-throughput mutant phenotype, PMID 26412298
- SPOM_SPAC9E9.04 (SPAC9E9.04), bcap family protein: target of metal-dependent deubiquitinase activity, high-throughput mutant phenotype, PMID 26412298
- ypt2 (SPAC9E9.07c), GTPase Ypt2: target of metal-dependent deubiquitinase activity, high-throughput mutant phenotype, PMID 26412298
- plr1 (SPAC9E9.11), pyridoxal reductase Plr1: target of metal-dependent deubiquitinase activity, high-throughput mutant phenotype, PMID 26412298
- SPOM_SPAC9E9.15 (SPAC9E9.15), protein CIA30: target of metal-dependent deubiquitinase activity, high-throughput mutant phenotype, PMID 26412298
- rpl3001 (SPAC9G1.03c), 60S ribosomal protein eL30: target of metal-dependent deubiquitinase activity, high-throughput mutant phenotype, PMID 26412298
- tps3 (SPACUNK4.16c), alpha,alpha-trehalose-phosphate synthase: target of metal-dependent deubiquitinase activity, high-throughput mutant phenotype, PMID 26412298
- lys1 (SPAP7G5.04c), aminoadipate-semialdehyde dehydrogenase: target of metal-dependent deubiquitinase activity, high-throughput mutant phenotype, PMID 26412298
- SPOM_SPAPB17E12.14C (SPAPB17E12.14c), 6-phosphofructo-2-kinase: target of metal-dependent deubiquitinase activity, high-throughput mutant phenotype, PMID 26412298
- alo1 (SPAPB1A10.12c), D-arabinono-1,4-lactone oxidase: target of metal-dependent deubiquitinase activity, high-throughput mutant phenotype, PMID 26412298
- SPOM_SPAPB1E7.08C (SPAPB1E7.08c), transporter: target of metal-dependent deubiquitinase activity, high-throughput mutant phenotype, PMID 26412298
- ogm2 (SPAPB1E7.09), protein O-mannosyltransferase Ogm2: target of metal-dependent deubiquitinase activity, high-throughput mutant phenotype, PMID 26412298
- SPOM_SPAPB24D3.08C (SPAPB24D3.08c), NADP-dependent oxidoreductase: target of metal-dependent deubiquitinase activity, high-throughput mutant phenotype, PMID 26412298
- pmc1 (SPAPB2B4.04c), P2 type calcium transporting P-type ATPase Pmc1: target of metal-dependent deubiquitinase activity, high-throughput mutant phenotype, PMID 26412298
- rpn502 (SPAPB8E5.02c), 19S proteasome regulatory subunit Rpn502: target of metal-dependent deubiquitinase activity, high-throughput mutant phenotype, PMID 26412298
- SPOM_SPBC106.03 (SPBC106.03), steroid dehydrogenase: target of metal-dependent deubiquitinase activity, high-throughput mutant phenotype, PMID 26412298
- ubc4 (SPBC119.02), ubiquitin-conjugating enzyme Ubc4: target of metal-dependent deubiquitinase activity, high-throughput mutant phenotype, PMID 26412298
- cmt1 (SPBC119.03), catechol O-methyltransferase 1: target of metal-dependent deubiquitinase activity, high-throughput mutant phenotype, PMID 26412298
- npa3 (SPBC119.15), GTPase npa3: target of metal-dependent deubiquitinase activity, high-throughput mutant phenotype, PMID 26412298
- dug1 (SPBC1198.08), dipeptidase Dug1: target of metal-dependent deubiquitinase activity, high-throughput mutant phenotype, PMID 26412298
- ivn1 (SPBC11B10.07c), aminophospholipid translocase regulatory protein Ivn1: target of metal-dependent deubiquitinase activity, high-throughput mutant phenotype, PMID 26412298
- imp2 (SPBC11C11.02), F-BAR domain protein Imp2: target of metal-dependent deubiquitinase activity, high-throughput mutant phenotype, PMID 26412298
- rpl502 (SPBC11C11.09c), 60S ribosomal protein L5: target of metal-dependent deubiquitinase activity, high-throughput mutant phenotype, PMID 26412298
- spi1 (SPBC1289.03c), Ran GTPase Spi1: target of metal-dependent deubiquitinase activity, high-throughput mutant phenotype, PMID 26412298
- pob1 (SPBC1289.04c), Boi family protein: target of metal-dependent deubiquitinase activity, high-throughput mutant phenotype, PMID 26412298
- SPOM_SPBC12C2.04 (SPBC12C2.04), NAD-binding dehydrogenase family protein: target of metal-dependent deubiquitinase activity, high-throughput mutant phenotype, PMID 26412298
- bzz1 (SPBC12C2.05c), diacylglycerol-binding protein Bzz1: target of metal-dependent deubiquitinase activity, high-throughput mutant phenotype, PMID 26412298
- gfa1 (SPBC12C2.11), glutamine-fructose-6-phosphate transaminase: target of metal-dependent deubiquitinase activity, high-throughput mutant phenotype, PMID 26412298
- cct1 (SPBC12D12.03), chaperonin-containing T-complex alpha subunit Cct1: target of metal-dependent deubiquitinase activity, high-throughput mutant phenotype, PMID 26412298
- ptr2 (SPBC13A2.04c), PTR family peptide transporter: target of metal-dependent deubiquitinase activity, high-throughput mutant phenotype, PMID 26412298
- myo1 (SPBC146.13c), myosin I myo1: target of metal-dependent deubiquitinase activity, high-throughput mutant phenotype, PMID 26412298
- trp1 (SPBC1539.09c), anthranilate synthase component II: target of metal-dependent deubiquitinase activity, high-throughput mutant phenotype, PMID 26412298
- SPOM_SPBC15C4.06C (SPBC15C4.06c), ubiquitin-protein ligase E3: target of metal-dependent deubiquitinase activity, high-throughput mutant phenotype, PMID 26412298
- pgi1 (SPBC1604.05), glucose-6-phosphate isomerase: target of metal-dependent deubiquitinase activity, high-throughput mutant phenotype, PMID 26412298
- SPOM_SPBC1604.12 (SPBC1604.12), uncharacterized protein: target of metal-dependent deubiquitinase activity, high-throughput mutant phenotype, PMID 26412298
- tea2 (SPBC1604.20c), kinesin family plus-end directed microtubule motor Tea2: target of metal-dependent deubiquitinase activity, high-throughput mutant phenotype, PMID 26412298
- pho841 (SPBC1683.01), inorganic phosphate transporter Pho841: target of metal-dependent deubiquitinase activity, high-throughput mutant phenotype, PMID 26412298
- ght4 (SPBC1683.08), hexose transporter Ght4: target of metal-dependent deubiquitinase activity, high-throughput mutant phenotype, PMID 26412298

Protein: ubp5
Regulator gene: SPCC188.08c, ubiquitin hydrolase Ubp5
